Organism: Shigella sonnei

Sub-pathway: D-alanine from L-alanine
Step 1 of 1: Alanine racemase, biosynthetic, gene alr, UniProt Q93HP9, EC 5.1.1.1
  L-alanine = D-alanine [RHEA:20249]
  Cofactors: pyridoxal 5'-phosphate
  Function: Catalyzes the interconversion of L-alanine and D-alanine.

Pathway: D-alanine biosynthesis (amino-acid biosynthesis) in Shigella sonnei.
